Automatic matches of the figure's words to Homo sapiens gene names (unchecked): MAPK14, MAPK12, AKT1, CXCL8, IL6, NFKB1, MAPK13, MAPK11, AKT2, AKT3

Caption: DEP-induced expression of IL-6 and IL-8 is mediated by the dual signaling pathways of p38 and Akt, which converge on the NF-κB pathway.
Paper: Diesel Exhaust Particles Upregulate Interleukins IL-6 and IL-8 in Nasal Fibroblasts. Jin Ah Kim, et al. PLoS One. 2016;11(6):e0157058. PMC4905665, F7
Pathway figure: Diesel Exhaust Particles Upregulate Interleukins IL-6 and IL-8 in Nasal Fibroblasts
